Text mining of the figure suggests these Homo sapiens genes: PF4, CXCL3, AKT1, EZH2, SLC7A11, FTH1, ACSL4

Caption: Graphical abstract. PF4 regulates the expression of ferroptosis-related proteins (upregulation of GPX4 and FTH1, downregulation of ACSL4 and COX-2) by activating the CXCR3/AKT1/SLC7A11 pathway, which reduces iron deposition and prevents ferroptosis in neurons, thereby reducing ICH injury in mice. ICH: Intracerebral hemorrhage; PF4: Platelet factor 4
Paper: PF4 inhibits ferroptosis-mediated intracerebral hemorrhage through modulating the CXCR3/AKT1/SLC7A11 signaling pathway. Na Hu, et al. Biomol Biomed. 2025 Mar 1;25(3). PMC12010983, SF1
Pathway figure: Graphical abstract
